TAFAZZIN (Homo sapiens): relations recorded in Comparative Toxicogenomics Database

TAFAZZIN is affected by L-ascorbic acid [PMID 17692823]; acrylamide [PMID 32763439]; amiodarone [PMID 19774075, 24489787]; aristolochic acid A [PMID 33212167]; atrazine [PMID 22378314]; benzo[a]pyrene [PMID 27901495]; calciol [PMID 17692823]; ceric oxide [PMID 24821434]; glycerol 2-phosphate [PMID 17692823]; paracetamol [PMID 25704631]; sunitinib [PMID 31533062].